Carboxydiphenyl ether degradation: steps and enzymes across species

Class: Aromatic compound metabolism. Curated in 1 organisms.

Members:
- Phenoxybenzoate dioxygenase subunit alpha (EC 1.14.12.-), 1 protein
- Phenoxybenzoate dioxygenase subunit beta (EC 1.-.-.-), 1 protein
